Heme O biosynthesis in Erythrobacter litoralis (strain HTCC2594)

Class: Porphyrin-containing compound metabolism

Sub-pathway: heme O from protoheme
Step 1 of 1: Protoheme IX farnesyltransferase, gene ctaB (ELI_02735), UniProt Q2NCF2, EC 2.5.1.141
  heme b + (2E,6E)-farnesyl diphosphate + H2O = Fe(II)-heme o + diphosphate [RHEA:28070]
  Location: Cell inner membrane; Multi-pass membrane protein
  Evidence for the pathway: by sequence model
